CD74 (CD74 molecule, major histocompatibility complex, class II invariant chain)
Signalling relations curated in SPIKE. Organism: Homo sapiens.

- Interacts with: CXCR4 [PMID 19665027]; HLA-DPA1 (IP) [PMID 16242130]; HLA-DQA1 (IP) [PMID 16242130]; HLA-DRA (IP) [PMID 16242130]